Category: HIV Wasting Syndrome
Organism: Homo sapiens
Source: DisGeNet, disease

Members (4):
- IL1A, IL1B, IL6, TNF